Reactions and enzymes of one metabolic pathway
- acetyl-CoA C-acyltransferase (EC 2.3.1.16) [Homo sapiens HADHB, SCP2, ACAA1, ACAA2; Mus musculus Hadhb, Scp2, Acaa1a, Acaa1b, Acaa2; Saccharomyces cerevisiae S288C POT1; Escherichia coli K-12 fadA, fadI; Arabidopsis thaliana KAT1, PED1, KAT5; Bacillus subtilis subsp. subtilis str. 168 fadA]; 3-oxoadipyl-CoA thiolase (EC 2.3.1.174) [Escherichia coli K-12 paaJ]: succinyl-CoA + acetyl-CoA = CoA + 3-oxoadipyl-CoA
   note: natural substrates
   ids: KEGG R00829; MetaCyc RXN-3641; SABIO-RK 1170; BRENDA BR48623
- succinate-CoA ligase (ADP-forming) (EC 6.2.1.5) [Homo sapiens SUCLG1, SUCLA2; Mus musculus Suclg1, Sucla2; Saccharomyces cerevisiae S288C LSC1, LSC2; Escherichia coli K-12 sucC, sucD; Arabidopsis thaliana At5g08300, At5g23250, At2g20420; Bacillus subtilis subsp. subtilis str. 168 sucC, sucD]: ATP + adipate + CoA = ADP + phosphate + adipyl-CoA
   note: natural substrates
   ids: MetaCyc RXN-22974; BRENDA BS387955
-  (EC 1.3.99); no enzyme assigned: Adipyl-CoA + FAD <=> 5-Carboxy-2-pentenoyl-CoA + FADH2
   note: adipyl-CoA dehydrogenase, DcaA; natural substrates
   ids: KEGG R06943; MetaCyc RXN-22975
- enoyl-CoA hydratase (EC 4.2.1.17) [Homo sapiens HADHA, ECHS1, EHHADH; Mus musculus Hadha, Echs1, Ehhadh; Escherichia coli K-12 fadB, fadJ, paaF; Arabidopsis thaliana AIM1, ECHIA, At4g16800, MFP2; Bacillus subtilis subsp. subtilis str. 168 fadB]: 5-Carboxy-2-pentenoyl-CoA + H2O <=> (3S)-3-Hydroxyadipyl-CoA
   note: natural substrates
   ids: KEGG R06942; MetaCyc RXN-2425; BRENDA BS417838
- 3-hydroxybutyryl-CoA dehydrogenase (EC 1.1.1.157) [Bacillus subtilis subsp. subtilis str. 168 mmgB]; 3-hydroxyacyl-CoA dehydrogenase (EC 1.1.1.35) [Homo sapiens EHHADH, HSD17B10, HADH; Mus musculus Ehhadh, Hsd17b10, Hadh; Escherichia coli K-12 fadB, fadJ; Arabidopsis thaliana AIM1, MFP2; Bacillus subtilis subsp. subtilis str. 168 fadN]: (3S)-3-hydroxyadipyl-CoA + NAD+ = 3-oxoadipyl-CoA + NADH + H+
   note: natural substrates
   ids: KEGG R06941; MetaCyc RXN0-2044; BRENDA BS417822
Gene names in square brackets are Swiss-Prot proteins with that EC number.

Pathway: adipate biosynthesis (MetaCyc pathway; reactions matched in BKMS-react)